Organism: Bacillus pumilus (strain SAFR-032)

Sub-pathway: L-histidine from 5-phospho-alpha-D-ribose 1-diphosphate
Step 1 of 9: ATP phosphoribosyltransferase, gene hisG (BPUM_3127), UniProt A8FHR4, EC 2.4.2.17
  1-(5-phospho-beta-D-ribosyl)-ATP + diphosphate = 5-phospho-alpha-D-ribose 1-diphosphate + ATP [RHEA:18473]
  Location: Cytoplasm
  Function: Catalyzes the condensation of ATP and 5-phosphoribose 1-diphosphate to form N'-(5'-phosphoribosyl)-ATP (PR-ATP). Has a crucial role in the pathway because the rate of histidine biosynthesis seems to be controlled primarily by regulation of HisG enzymatic activity.
  Evidence for the pathway: by sequence model
Step 1 of 9: ATP phosphoribosyltransferase regulatory subunit, gene hisZ (BPUM_3128), UniProt A8FHR5
  Location: Cytoplasm
  Function: Required for the first step of histidine biosynthesis. May allow the feedback regulation of ATP phosphoribosyltransferase activity by histidine.
  Evidence for the pathway: by sequence model
Step 4 of 9: 1-(5-phosphoribosyl)-5-[(5-phosphoribosylamino)methylideneamino] imidazole-4-carboxamide isomerase, gene hisA (BPUM_3123), UniProt A8FHR0, EC 5.3.1.16
  1-(5-phospho-beta-D-ribosyl)-5-[(5-phospho-beta-D-ribosylamino)methylideneamino]imidazole-4-carboxamide = 5-[(5-phospho-1-deoxy-D-ribulos-1-ylimino)methylamino]-1-(5-phospho-beta-D-ribosyl)imidazole-4-carboxamide [RHEA:15469]
  Location: Cytoplasm
  Evidence for the pathway: by sequence model
Step 5 of 9: Imidazole glycerol phosphate synthase subunit HisF, gene hisF (BPUM_3122), UniProt A8FHQ9, EC 4.3.2.10
  5-[(5-phospho-1-deoxy-D-ribulos-1-ylimino)methylamino]-1-(5-phospho-beta-D-ribosyl)imidazole-4-carboxamide + L-glutamine = D-erythro-1-(imidazol-4-yl)glycerol 3-phosphate + 5-amino-1-(5-phospho-beta-D-ribosyl)imidazole-4-carboxamide + L-glutamate + H(+) [RHEA:24793]
  Location: Cytoplasm
  Evidence for the pathway: by sequence model
Step 5 of 9: Imidazole glycerol phosphate synthase subunit HisH, gene hisH (BPUM_3124), UniProt A8FHR1, EC 4.3.2.10, 3.5.1.2
  5-[(5-phospho-1-deoxy-D-ribulos-1-ylimino)methylamino]-1-(5-phospho-beta-D-ribosyl)imidazole-4-carboxamide + L-glutamine = D-erythro-1-(imidazol-4-yl)glycerol 3-phosphate + 5-amino-1-(5-phospho-beta-D-ribosyl)imidazole-4-carboxamide + L-glutamate + H(+) [RHEA:24793]
  L-glutamine + H2O = L-glutamate + NH4(+) [RHEA:15889]
  Location: Cytoplasm
  Function: IGPS catalyzes the conversion of PRFAR and glutamine to IGP, AICAR and glutamate. The HisH subunit catalyzes the hydrolysis of glutamine to glutamate and ammonia as part of the synthesis of IGP and AICAR. The resulting ammonia molecule is channeled to the active site of HisF.
  Evidence for the pathway: by sequence model
Step 6 of 9: Imidazoleglycerol-phosphate dehydratase, gene hisB (BPUM_3125), UniProt A8FHR2, EC 4.2.1.19
  D-erythro-1-(imidazol-4-yl)glycerol 3-phosphate = 3-(imidazol-4-yl)-2-oxopropyl phosphate + H2O [RHEA:11040]
  Location: Cytoplasm
  Evidence for the pathway: by sequence model
Step 7 of 9: Histidinol-phosphate aminotransferase, gene hisC (BPUM_1993), UniProt A8FEJ6, EC 2.6.1.9
  L-histidinol phosphate + 2-oxoglutarate = 3-(imidazol-4-yl)-2-oxopropyl phosphate + L-glutamate [RHEA:23744]
  Cofactors: pyridoxal 5'-phosphate
  Evidence for the pathway: by sequence model

Pathway: L-histidine biosynthesis (amino-acid biosynthesis) in Bacillus pumilus (strain SAFR-032).
